One subsystem of OptFlux repository model iRsp1095, a genome-scale metabolic model of an organism that the file does not name: 4 reactions.

1. glucose-1-phosphate thymidylyltransferase
   dTTP + H + D-Glucose1-phosphate <=> Diphosphate + dTDP-glucose  (cytosol)

2. dTDP-glucose 4,6-dehydratase
   dTDP-glucose => 4,6-Dideoxy-4-oxo-dTDP-D-glucose + H2O  (cytosol)

3. dTDP-4-dehydrorhamnose 3,5-epimerase
   4,6-Dideoxy-4-oxo-dTDP-D-glucose <=> dTDP-4-dehydro-6-deoxy-L-mannose  (cytosol)

4. dTDP-4-dehydrorhamnose reductase
   H + dTDP-4-dehydro-6-deoxy-L-mannose + NADPH <=> dTDP-6-deoxy-L-mannose + NADP  (cytosol)

Subsystem: Polyketide sugar unit biosynthesis